# (-)-Medicocarpin <=> Medicarpin
KEGG reaction R07743

## Equation
(-)-Medicocarpin <=> Medicarpin

## Compounds
Medicarpin (C10503, C16H14O4)
(-)-Medicocarpin (C16223, C22H24O9)

## Substrate-product pairs
Medicarpin / (-)-Medicocarpin (RC00171)

## Pathways
Isoflavonoid biosynthesis (map00943)

## Comment
isoflavone glucoside glucosidase
